# Targets of SCH9

Organism: Saccharomyces cerevisiae S288C
Source: Saccharomyces Genome Database

Activated targets (3):
- HHT1 (YBR010W), histone H3: Western blot, cellular response to glucose starvation
- HSF1 (YGL073W), stress-responsive transcription factor HSF1: Western blot
- HHT2 (YNL031C), histone H3: Western blot, cellular response to glucose starvation

Repressed targets (1):
- MAF1 (YDR005C), RNA polymerase III-inhibiting protein MAF1: Western blot

Regulator gene: YHR205W, serine/threonine protein kinase SCH9
